EC 2.1.1.300: pavine N-methyltransferase (BRENDA)
Reaction: S-adenosyl-L-methionine + (+/-)-pavine = S-adenosyl-L-homocysteine + N-methylpavine
Class: Transferases > Transferring one-carbon groups > Methyltransferases
Synonyms: PavNMT

Protein:
- Thalictrum flavum [Jain 2008]
- PavNMT (C3SBW0); Thalictrum flavum subsp. glaucum [Torres 2016]

Natural substrates and products:
- S-adenosyl-L-methionine + (+/-)-N-methylpavine -> S-adenosyl-L-homocysteine + (+/-)-N,N-dimethylpavine; Thalictrum flavum subsp. glaucum [Torres 2016]
- S-adenosyl-L-methionine + (+/-)-pavine -> S-adenosyl-L-homocysteine + (+/-)-N-methylpavine; Thalictrum flavum subsp. glaucum [Torres 2016]
- S-adenosyl-L-methionine + (S)-tetrahydropapaverine -> S-adenosyl-L-homocysteine + (S)-laudanosine; Thalictrum flavum subsp. glaucum [Torres 2016]

Substrates and products:
- analysis of substrate specificity by mass spectrometry, overview. Enzyme PavNMT exhibits a preference for (+)-pavine and the 1-benzylisoquinoline (S)-reticuline, but also accepts the protoberberines scoulerine and stylopine and, to a lesser extent, tetrahydropapaverine (THP). No activity with (R)-reticuline and papaverine, as well as cryptopine, glaucine, codeine, canadaline, noscapine, and berbamine. Structural determinants of substrate binding are derived from crystal structure analysis; Thalictrum flavum subsp. glaucum [Torres 2016]
- S-adenosyl-L-methionine + (+/-)-pavine -> S-adenosyl-L-homocysteine + N-methylpavine; Thalictrum flavum [Jain 2008]
- S-adenosyl-L-methionine + (R,S)-scoulerine -> S-adenosyl-L-homocysteine + N-methylscoulerine; Thalictrum flavum subsp. glaucum [Torres 2016]
- S-adenosyl-L-methionine + (R,S)-stylopine -> S-adenosyl-L-homocysteine + N-methylstylopine; Thalictrum flavum, Thalictrum flavum subsp. glaucum [Jain 2008, Torres 2016]
- S-adenosyl-L-methionine + (S)-reticuline -> S-adenosyl-L-homocysteine + (S)-tetrahydropapaverine (best substrate. (R)-reticuline is not accepted as a substrate, revealing a strong stereoselectivity for (S)-reticuline); Thalictrum flavum subsp. glaucum [Torres 2016]
- S-adenosyl-L-methionine + (S)-scoulerine -> S-adenosyl-L-homocysteine + N-methyl-(S)-scoulerine; Thalictrum flavum [Jain 2008]
- S-adenosyl-L-methionine + (S)-tetrahydropapaverine -> S-adenosyl-L-homocysteine + (S)-laudanosine (i.e. THP, low activity, a racemic mixture of THP is converted by PavNMT to laudanosine. The benzyl group of (S)-THP is most deeply buried in the substrate-binding pocket, whereas the isoquinoline moiety lies in a more exposed position where the plane of the six-carbon ring is stacked in a parallel arrangement against the benzyl group of a molecule of (R)-THP. The molecule of (R)-THP appears to be bound more loosely, with fewer direct contacts with the protein than seen for the molecule of (S)-THP. The loop formed by residues 75-91 covers both THP molecules, and the structure of this loop appears to be dependent on the binding of both THP molecules, because it is disordered when THP is not bound); Thalictrum flavum subsp. glaucum [Torres 2016]

Cofactors:
- S-adenosyl-L-methionine (SAM, enzyme binding structure, overview); Thalictrum flavum subsp. glaucum [Torres 2016]

Inhibitors (-):
- no substrate inhibition by (S)-reticuline; Thalictrum flavum subsp. glaucum [Torres 2016]
- (S)-tetrahydropapaverine (substrate inhibition at higher concentrations, enzyme complex structure with S-adenosyl-L-homocysteine); Thalictrum flavum subsp. glaucum [Torres 2016]

Ki:
- 0.12 mM for (S)-tetrahydropapaverine (pH 7.5, 30°C, recombinant enzyme); Thalictrum flavum subsp. glaucum [Torres 2016]

KM:
- steady-state kinetics; Thalictrum flavum subsp. glaucum [Torres 2016]
- 0.016 mM for (S)-tetrahydropapaverine (pH 7.5, 30°C, recombinant enzyme); Thalictrum flavum subsp. glaucum [Torres 2016]

kcat:
- 0.00079 s-1 for (S)-tetrahydropapaverine (pH 7.5, 30°C, recombinant enzyme); Thalictrum flavum subsp. glaucum [Torres 2016]

Function:
- substrate recognition and catalytic mechanism of pavine N-methyltransferase from Thalictrum flavum, highly conserved residues at the active site, overview. The loop formed by residues 75-91 covers both THP molecules, and the structure of this loop appears to be dependent on the binding of both THP molecules, because it is disordered when THP is not bound; Thalictrum flavum subsp. glaucum [Torres 2016]
- metabolism (the enzyme is involved in benzylisoquinoline alkaloids biosynthesis); Thalictrum flavum subsp. glaucum [Torres 2016]

Variants:
- E205A (site-directed mutagenesis, replacement of the residue with Ala results in a small decrease in protein stability as observed through a slight reduction in melting temperature, and to a large decrease in activity for three different substrates, especially the best substrate identified so far, (S)-reticuline); Thalictrum flavum subsp. glaucum [Torres 2016]
- E205A/H206A (site-directed mutagenesis, replacement of Glu205 and His206 with Ala leads to large decreases in activity for three different substrates to about 10% of wild-type activity at pH 7.5); Thalictrum flavum subsp. glaucum [Torres 2016]
- E80A (site-directed mutagenesis, the mutant shows 2fold increased activity compared to wild-type with substrate (S)-reticuline); Thalictrum flavum subsp. glaucum [Torres 2016]
- H206A (site-directed mutagenesis, substrate binding structures compared to the wild-type enzyme, overview. Replacement of the residue with Ala results in a small decrease in protein stability as observed through a slight reduction in melting temperature, and to a large decrease in activity for three different substrates, especially the best substrate identified so far, (S)-reticuline); Thalictrum flavum subsp. glaucum [Torres 2016]
- Y79A (site-directed mutagenesis, inactive mutant); Thalictrum flavum subsp. glaucum [Torres 2016]

Subunits:
- the overall structure of PavNMT reveals the presence of an alpha/beta SAM-binding domain with a canonical Rossmann fold that is shared among most SAM-dependent methyltransferases. In addition to this domain, a primarily alpha-helical BIA-binding domain forms the majority of the putative binding site for the methyl group acceptor; Thalictrum flavum subsp. glaucum [Torres 2016]
- dimer (PavNMT forms a dimer with 2fold rotational symmetry in the asymmetric unit that is not seen in homologous NMTs); Thalictrum flavum subsp. glaucum [Torres 2016]

pH optimum:
- 7.5 (assay at); Thalictrum flavum subsp. glaucum [Torres 2016]

Temperature optimum:
- 30 °C (assay at); Thalictrum flavum subsp. glaucum [Torres 2016]

Crystal structure:
- purified recombinant native and selenomethionine-substituted wild-type and mutant H206A enzymes in complex with S-adenosyl-L-methionine, of wild-type apoenzyme, and of wild-type enzyme in complex with S-adenosyl-L-homocysteine (SAH) or with SAH and tetrahydropapaverine, hanging drop vapour diffusion method, mixing of 0.0015 ml of protein solution with 0.0015 ml of reservoir solution containing 340 g/l pentaerythritol ethoxylate (15:4 EO/OH), 50 mM bis-Tris-HCl, pH 6.0, 70 mM ammonium sulfate, and 160 g/l glycerol, and equilibration against 0.45 ml of reservoir solution at 22°C, 1-3 weeks, for the complex crystals, the enzyme is incubated with the ligands (0.75 mM THP oand/or 1 mM SAM/SAH) before crystallization, method optimization, X-ray diffraction structure determination and analysis at 1.6-2.3 A resolution; Thalictrum flavum subsp. glaucum [Torres 2016]
- sitting-drop vapour-diffusion method, hanging-drop vapour-diffusion method at 16°C, crystallized in space group P2(1). The structure is solved at 2.0 A resolution using a xenon derivative and the single isomorphous replacement with anomalous scattering method; Thalictrum flavum [Jain 2008]

Cloning:
- DNA and amino acid sequence determination and analysis, sequence comparisons, recombinant expression of His6-tagged wild-type and mutant enzymes and of selenomethionine-substituted enzyme in Escherichia coli; Thalictrum flavum subsp. glaucum [Torres 2016]
- heterologously expressed in Escherichia coli; Thalictrum flavum [Jain 2008]

Purification:
- recombinant His6-tagged enzyme from Escherichia coli by nickel affinity chromatography, dialysis, anion exchange chromatography, and ultrafiltration; Thalictrum flavum subsp. glaucum [Torres 2016]

Names used:
- pavine NMT; Thalictrum flavum subsp. glaucum [Torres 2016]
- PavNMT; Thalictrum flavum [Jain 2008]
- PfPavNMT; Thalictrum flavum subsp. glaucum [Torres 2016]

References:
[Jain 2008] Jain, A.; Ziegler, J.; Liscombe, D.K.; Facchini, P.J.; Tucker, P.A.; Panjikar, S. Purification, crystallization and X-ray diffraction analysis of pavine N-methyltransferase from Thalictrum flavum (2008), Acta Crystallogr. Sect. F, 64, 1066-1069.
[Torres 2016] Torres, M.A.; Hoffarth, E.; Eugenio, L.; Savtchouk, J.; Chen, X.; Morris, J.S.; Facchini, P.J.; Ng, K.K. Structural and functional studies of pavine N-methyltransferase from Thalictrum flavum reveal novel insights into substrate recognition and catalytic mechanism (2016), J. Biol. Chem., 291, 23403-23415 .